Reaction: UDP + H(+) + MGDG = UDP-alpha-D-galactose + 1,2-Diacyl-sn-glycerol
Mass and charge balanced.
Compounds:
- UDP (MNXM1102128; chebi:58223), C9H11N2O12P2, charge -3, SMILES O=C1C=CN([C@@H]2O[C@H](COP(=O)([O-])OP(=O)([O-])[O-])[C@@H](O)[C@H]2O)C(=O)N1
- H(+) (MNXM1; mnx:PROTON), H, charge 1, SMILES [H+]
- MGDG (MNXM741363; seedM:cpd12371), C11H16O10*2, charge 0, SMILES [*]C(=O)OC[C@H](CO[C@@H]1O[C@H](CO)[C@H](O)[C@H](O)[C@H]1O)OC([*])=O
- UDP-alpha-D-galactose (MNXM1104754; chebi:66914), C15H22N2O17P2, charge -2, SMILES O=C1C=CN([C@@H]2O[C@H](COP(=O)([O-])OP(=O)([O-])O[C@H]3O[C@H](CO)[C@H](O)[C@H](O)[C@H]3O)[C@@H](O)[C@H]2O)C(=O)N1
- 1,2-Diacyl-sn-glycerol (MNXM738571; seedM:cpd11423), C5H6O5*2, charge 0, SMILES [*]C(=O)OCC(CO)OC([*])=O

The same reaction in each source database:
- ModelSEED: UDP-galactose + 1,2-Diacyl-sn-glycerol = UDP + MGDG

Names: UDPgalactose:1,2-diacylglycerol 3-beta-D-galactosyltransferase; R02691; monogalactosyldiacylglycerol synthase
EC numbers: 2.4.1.46 (monogalactosyldiacylglycerol synthase)
Source identifiers: ModelSEED rxn06220
MetaNetX MNXR147757
